BMP Signaling Pathway in Dentin Development and Diseases
BMP Signaling Pathway in Dentin Development and Diseases. Mengmeng Liu, et al. Cells. 2022 Jul;11(14):2216. PMC9317121, F12

BMP signaling is inhibited by BMP antagonists during tooth development. The antagonists include noggin, gremlin, chordin, chordin-like 1, chordin-like 2, and others. Noggin interacts with BMPs or Wnt ligands and prevents the binding of BMPs to their receptors and Wnt-Frizzled receptors, consequently blocking their signaling and impairing dentin development and formation. Gremlin and chordin, chordin-like 1, and chordin-like 2 also bind to BMPs and interfere with dentinogenesis via canonical Smad and non-Smad signaling pathways. →, activation; ┤, inhibition. Wnt, wingless type MMTV integration site family; SBE, Smad binding element; BMP, bone morphogenetic protein; MAPK, mitogen-activated protein kinase; p38, p38 mitogen-activated protein kinases; ERK, mitogen-activated protein kinase; TF, transcriptional factor; Akt, v-Akt murine thymoma viral oncogene/PKB (protein kinase B). Figure is partially adapted with permission from Katagiri et al., 2016, ref. [].

Text mining of the figure suggests these Homo sapiens genes: SMAD1, SMAD4, PITX2, TF, SMAD5
